Curated chemical-gene interactions, Comparative Toxicogenomics Database
Organism: Drosophila simulans

Interactions in context:
- the compound inhibits the reaction [1-(4-ethynylphenyl)-4-propyl-2,6,7-trioxabicyclo(2.2.2)octane binds to RDL protein] (PMID 7885191)

Compound: moxidectin (MeSH C027837)
